Reaction: 3 Malonyl-CoA + Hexanoyl-CoA <-> 4 Coenzyme A + 3 CO2 + Hexanoyl tetraketide pyrone (SABIO-RK)

Cannabis sativa: 3,5,7-trioxododecanoyl-CoA synthase (EC 2.3.1.206), OLS (B1Q2B6). Source: Characterization of olivetol synthase, a polyketide synthase putatively involved in cannabinoid biosynthetic pathway (PMID 19454282).
  Hexanoyl-CoA + Malonyl-CoA => Hexanoyl tetraketide pyrone + CO2 + Coenzyme A; tissue leaf; rate law Michaelis-Menten; recombinant; pH 5.5, 30 °C; Km(Hexanoyl-CoA) 6.31e-05 M, concentration(Malonyl-CoA) 0.0002 M, kcat 0.01767 s^-1, kcat/Km(Hexanoyl-CoA) 280 M^-1 s^-1